Pathway: 7,8-dihydroneopterin triphosphate biosynthesis
Organism: Shewanella putrefaciens (strain CN-32 / ATCC BAA-453)

Class: Cofactor biosynthesis

Sub-pathway: 7,8-dihydroneopterin triphosphate from GTP
Step 1 of 1: GTP cyclohydrolase 1, gene folE (Sputcn32_0458), UniProt A4Y2K7, EC 3.5.4.16
  GTP + H2O = 7,8-dihydroneopterin 3'-triphosphate + formate + H(+) [RHEA:17473]
  Evidence for the pathway: by sequence model
